MNXR134796: 6-(2-Amino-2-carboxyethyl)-7,8-dioxo-7,8-dihydroquinoline-2,4-

Reaction: pyrroloquinoline quinone + 2 H2O2 + 2 H2O = 3 O2 + 6-(2-Amino-2-carboxyethyl)-7,8-dioxo-7,8-dihydroquinoline-2,4- dicarboxylate
Not balanced or not checked.
Compounds:
- pyrroloquinoline quinone (MNXM601; chebi:58442), C14H3N2O8, charge -3, SMILES O=C([O-])C1=CC2=C(N1)C1=C(N=C(C(=O)[O-])C=C1C(=O)[O-])C(=O)C2=O
- H2O2 (MNXM732620; chebi:16240), H2O2, charge 0, SMILES [H]OO[H]
- H2O (WATER; mnx:WATER), H2O, charge 0, SMILES [H]O[H]
- O2 (MNXM735438; chebi:15379), O2, charge 0, SMILES O=O
- 6-(2-Amino-2-carboxyethyl)-7,8-dioxo-7,8-dihydroquinoline-2,4- dicarboxylate (MNXM93023; seedM:cpd11251)
EC numbers: 1.3.3.11 (pyrroloquinoline-quinone synthase)

The same reaction in each source database:
- ModelSEED rxn05086 (6-(2-Amino-2-carboxyethyl)-7,8-dioxo-7,8-dihydroquinoline-2,4-; dicarboxylate:oxygen oxidoreductase (cyclizing)): 3 O2 + 6-(2-Amino-2-carboxyethyl)-7,8-dioxo-7,8-dihydroquinoline-2,4- dicarboxylate = 2 H2O + 2 H2O2 + H+ + Pyrroloquinoline-quinone
